DEDD (death effector domain containing)
Homo sapiens, CollecTRI2

Regulator class: other regulator or complex
Content: signed links from curated resources and from text mining of abstracts (ExTRI2); counts in brackets are statements of an increase or a decrease

Targets with no sign in the literature, given a positive sign by the database's default rules (2):
- CFLAR (CASP8 and FADD like apoptosis regulator): TRRUST; PMID 17193921
- FADD (Fas associated via death domain): TRRUST; PMID 17193921
